# Ornaline
KEGG compound C01683
Also called: Nopalinic acid

[Properties]
Formula: C10H18N2O6
Exact mass: 262.1165
Mol weight: 262.2597

[Cross-references]
PubChem: 4825
ChEBI: 133921
NIKKAJI: J2.733.979D
